HMGB1-RAGE/TLR-TNFA signaling pathway
The HMGB1-RAGE/TLR-TNF-α signaling pathway may contribute to kidney injury induced by hypoxia. Cheng Zhang, et al. Exp Ther Med. 2019 Jan;17(1):17-26. PMC6307518, F1

HMGB1-RAGE/TLR-TNF-α signaling pathway. HMGB1, high mobility group box 1 protein; RAGE, receptor for advanced glycosylation end products; TLR, toll-like receptor; TNF-α, tumor necrosis factor; PPAR, peroxisome proliferator-activated receptor; IL, interleukin; SIRT1, NAD-dependent protein deacetylase sirtuin-1; →, induce or product; -|, inhibit.

Automatic matches of the figure's words to Homo sapiens gene names (unchecked): HMGB1, TLR4, TLR2, SIRT1
Automatic matches of the figure's words to Mus musculus gene names (unchecked): Hmgb1, Tlr4, Tlr2, Sirt1
